Organism: Arabidopsis thaliana
Source: UbiBrowser, known E3 ligase substrates

Substrates (1):
- ICE1 (basic helix-loop-helix (bHLH) DNA-binding superfamily protein): PMID 22199232

E3 family: RING
E3 ubiquitin ligase: HOS1 (ubiquitin-protein ligase)
